Ginkgolide biosynthesis in Ginkgo biloba (Ginkgo) (Maidenhair tree)

Class: Terpene metabolism

Member: Bifunctional levopimaradiene synthase, chloroplastic, gene LPS, UniProt Q947C4, EC 4.2.3.32, 5.5.1.12
  (2E,6E,10E)-geranylgeranyl diphosphate = (+)-copalyl diphosphate [RHEA:24316]
  (+)-copalyl diphosphate = abieta-8(14),12-diene + diphosphate [RHEA:25548]
  Cofactors: Mg(2+)
  Location: Plastid, chloroplast
